MNXR195329: protein-serine/threonine phosphatase

Reaction: RRATVA + phosphate = RRApTVA + H2O
Not balanced or not checked.
Compounds:
- RRATVA (MNXM1137616; sabiorkM:32542)
- phosphate (MNXM9; chebi:43474), HO4P, charge -2, SMILES [H]OP(=O)([O-])[O-]
- RRApTVA (MNXM1137617; sabiorkM:32543)
- H2O (WATER; mnx:WATER), H2O, charge 0, SMILES [H]O[H]
EC numbers: 3.1.3.16 (protein-serine/threonine phosphatase)

The same reaction in each source database:
- SABIO-RK 15973: H2O + RRApTVA = Phosphate + RRATVA
